Reaction: NAD+ + 17alpha-Hydroxypregnenolone <-> NADH + H+ + 17alpha-Hydroxyprogesterone (SABIO-RK)